Relations of Homo sapiens LNROP in Comparative Toxicogenomics Database, through Pathway Commons

LNROP is affected by gold molecular entity [PMID 34973136].